Cell cycle
Bos taurus pathway, WikiPathways WP1083
This pathway was inferred from Homo sapiens pathway WP179 with a 99.0% conversion rate.
Classified as: cell cycle pathway, mitotic

The cell cycle is the series of events that takes place in a cell leading to its division and duplication (replication). Regulation of the cell cycle involves processes crucial to the survival of a cell, including the detection and repair of genetic damage as well as the prevention of uncontrolled cell division. Two key classes of regulatory molecules, cyclins and cyclin-dependent kinases (CDKs), determine a cell's progress through the cell cycle.


Sources: Wikipedia:Cell cycle, KEGG.

Interactions (the order is not curated; it follows the arrows of the diagram):
1. (MPEG1, BUB3, BUB1) leads to BUB1B
2. (MPEG1, BUB3, BUB1) leads to (MD2L1, MAD1L1, MAD2L2)
3. (MD2L1, MAD1L1, MAD2L2) inhibits (CDC20, APC)
4. (CDC20, APC) leads to (PTTG3, PTTG1, PTTG2)
5. (CDC20, APC) leads to (E-CADHERIN (CDH1), APC) (dashed line)
6. (PTTG3, PTTG1, PTTG2) inhibits ESPL1
7. ESPL1 inhibits SMC1A
8. (E-CADHERIN (CDH1), APC) leads to CDK1
9. CDK1 leads to PLK1
10. PLK1 leads to (CDC25B, CDC25C)
11. (CDC25B, CDC25C) leads to CDK1
12. DNA damage checkpoint leads to ATR (dashed line)
13. DNA damage checkpoint leads to PRKDC (dashed line)
14. PRKDC leads to TP53
15. TP53 leads to [Apoptosis] (dashed line)
16. TP53 leads to CDKN1A
17. TP53 leads to GADD45A
18. TP53 leads to YWHAG
19. CDKN1A inhibits (CCNE2, CCNE1)
20. GADD45A inhibits (CCNB2, CCNB3, CCNB1)
21. YWHAG inhibits (CCNB2, CCNB3, CCNB1)
22. ARF1 inhibits MDM2
23. MDM2 inhibits RB1
24. MDM2 inhibits TP53
25. Growth Factor leads to [MAPK Signaling Pathway] (dashed line)
26. [MAPK Signaling Pathway] leads to (CDK6, CDK4) (dashed line)
27. (CDK6, CDK4) inhibits RB1
28. (CDK6, CDK4) inhibits RBL1
29. RB1 -- ABL1
30. RB1 inhibits (UBE2F, TFDP1, E2F3, RBL1, E2F1, E2F4, E2F2, E2F6, E2F5)
31. (UBE2F, TFDP1, E2F3, RBL1, E2F1, E2F4, E2F2, E2F6, E2F5) leads to DNA
32. DNA leads to (CCNE2, CCNE1)
33. DNA leads to S-phase proteins (dashed line)
34. RBL1 inhibits (UBE2F, TFDP1, E2F3, RBL1, E2F1, E2F4, E2F2, E2F6, E2F5)
35. Growth Factor withdrawal leads to GSK3B (dashed line)
36. GSK3B inhibits (CCND2, CCND3)
37. EP300 leads to TP53
38. TGFB1 leads to (SMAD3, SMAD4) (dashed line)
39. (ATM, ATR) leads to TP53 (PMID 9733515)
40. ATM leads to CHEK1
41. (KITLG, SKP2) leads to CDKN1B
42. (KITLG, SKP2) leads to CDKN1A
43. CDKN1B inhibits (CCND2, CCND3)
44. CDKN1B inhibits (CCNE2, CCNE1)
45. SMAD4 leads to CDKN2A
46. SMAD4 leads to CDKN1B
47. CDKN2A inhibits (CCND2, CCND3)
48. (YWHAG, YWHAB, YWHAE, YWHAH, YWHAQ, YWHAZ) binds CDC25C
49. (CHEK2, CHEK1) leads to TP53
50. (CHEK2, CHEK1) inhibits CDC25A
51. (CHEK2, CHEK1) modifies CDC25C
52. CDC25A leads to (CDK6, CDK4)
53. CDC25A leads to CDK2
54. CDC25A leads to CDK1
55. CDK2 leads to CDC6 (dashed line)
56. CDK2 inhibits RB1
57. CDC6 leads to ORC1:ORC2:ORC3:ORC4:ORC5L:ORC6 complex
58. ORC1:ORC2:ORC3:ORC4:ORC5L:ORC6 complex -- MCM2:MCM3:MCM4:MCM5:MCM6:MCM7:MCM8:MCM9:MCM10 complex
59. ORC1:ORC2:ORC3:ORC4:ORC5L:ORC6 complex leads to DNA
60. DNA leads to [DNA Replication] (dashed line)
61. CDK1 leads to RB1
62. PCNA inhibits (CCND2, CCND3)
63. (KITLG, SKP2) leads to (CCNE2, CCNE1)
64. CDC45L leads to MCM2:MCM3:MCM4:MCM5:MCM6:MCM7:MCM8:MCM9:MCM10 complex
65. WEE1 inhibits CDK1
66. PKMYT1 inhibits CDK1
67. PKMYT1 inhibits PLK1
68. (HDAC4, HDAC7, HDAC8, HDAC1, HDAC5, HDAC6, HDAC3, HDAC2) -- RB1
69. TBC1D8 inhibits MEN1
70. MEN1 leads to (CDC14A, CDC14B)
71. (CDC14A, CDC14B) leads to (E-CADHERIN (CDH1), APC)
72. (DBF4, CDC7L1) leads to MCM2:MCM3:MCM4:MCM5:MCM6:MCM7:MCM8:MCM9:MCM10 complex

Also drawn, without a connecting line: (CCNA2, CCNA1); (CCNH, CDK2)

Genes and proteins (102): PTTG1, CDKN2A, YWHAG, CDK6, CCNA2, CDC20, MPEG1, CCNE2, CDC25B, RB1, TBC1D8, HDAC4, CCND2, PRKDC, SMC1A, EP300, BUB3, CHEK2, HDAC7, MEN1, MDM2, MCM2, CDC14A, HDAC8, CCNH, ESPL1, HDAC1, CDKN1B, RBL1, MD2L1, CCNB2, CDK2, HDAC5, KITLG, UBE2F, BUB1B, HDAC6, MAD1L1, PTTG2, SMAD3, CDC45, CCNE1, CCNB3, TFDP1, E2F3, WEE1, CDH1, CCND3, TGFB1, CDK4, CDC25C, CDC25A, TP53, ATM, ABL1, ARF1, SKP2, CDC6, CCNA1, SMAD4, APC, CCNB1, CDKN1A, E2F1, ATR, E2F4, HDAC3, CHEK1, HDAC2, BUB1, PKMYT1, MAD2L2, E2F2, CDK1, PLK1, DBF4, GSK3B, GADD45A, CDC7, CDC14B, E2F6, PCNA, E2F5, YWHAB, YWHAE, YWHAH, YWHAQ, YWHAZ, MCM3, MCM4, MCM5, MCM6, MCM7, MCM8, MCM9, MCM10, ORC1, ORC2, ORC3, ORC4, ORC5, ORC6

Linked pathways: Ubiquitin-Mediated Proteolysis; MAPK Signaling Pathway; DNA Replication; Apoptosis
Diagram labels: Condensin; Separin; Securin; p16,15,18,19; p27,57; p21; R-point (start)
Notes on components:
- PTTG3: PTTG3; pituitary tumor-transforming
- PTTG1: PTTG1; pituitary tumor-transforming
- YWHAG: YWHAG; tyrosine 3-monooxygenase/tryptophan 5-monooxygenase activation protein gamma polypeptid
- CDK6: CDK6; cyclin-dependent kinase 6 [EC:2.7.1.-]
- CCNA2: CCNA2; cyclin A2
- CDC20: CDC20; CDC20 cell division cycle 20 homolog (S. cerevisiae
- CCNE2: CCNE2; cyclin E
- CDC25B: CDC25B; cell division cycle 25B [EC:3.1.3.48]
- RB1: RB1; retinoblastoma 1 (including osteosarcoma)
- HDAC4: HDAC4; histone deacetylase 4
- CCND2: CCND2; cyclin D2
- PRKDC: PRKDC; protein kinase DNA-activated catalytic polypeptide [EC:2.7.1.37]
- SMC1A: SMC1L1; SMC1 structural maintenance of chromosomes 1-like 1 (yeast
- EP300: EP300; E1A binding protein p300
- BUB3: BUB3; BUB3 budding uninhibited by benzimidazoles 3 homolog (yeast)
- CHEK2: CHEK2; CHK2 checkpoint homolog (S. pombe) [EC:2.7.1.-]
- HDAC7: HDAC7A; histone deacetylase 7
- MDM2: MDM2; Mdm2 transformed 3T3 cell double minute 2 p53 binding protein (mouse)
- CDC14A: CDC14A; CDC14 cell division cycle 14 homolog A (S. cerevisiae
- HDAC8: HDAC8; histone deacetylase
- CCNH: CCNH; cyclin H
- ESPL1: ESPL1; extra spindle poles like 1 (S. cerevisiae
- HDAC1: HDAC1; histone deacetylase 1
- CDKN1B: CDKN1A; cyclin-dependent kinase inhibitor 1A (p21 Cip1)
- MD2L1: MAD2L1; MAD2 mitotic arrest deficient-like 1 (yeast)
- CCNB2: CCNB2; cyclin B2
- CDK2: CDK2; cyclin-dependent kinase 2 [EC:2.7.1.-]
- HDAC5: HDAC5; histone deacetylase 5
- UBE2F: UBE2F; ubiquitin-conjugating enzyme E2F (UBC6 homolog C. elegans
- BUB1B: BUB1B; BUB1 budding uninhibited by benzimidazoles 1 homolog beta (yeast) [EC:2.7.1.-]
- HDAC6: HDAC6; histone deacetylase 6
- MAD1L1: MAD1L1; MAD1 mitotic arrest deficient-like 1 (yeast
- PTTG2: PTTG2; pituitary tumor-transforming
- SMAD3: MADH3; MAD mothers against decapentaplegic homolog 3 (Drosophila)
- CDC45L: CDC45L; CDC45 cell division cycle 45-like (S. cerevisiae)
- CCNE1: CCNE1; cyclin E
- CCNB3: CCNB3; cyclin B
- TFDP1: TFDP1; transcription factor Dp-1
- E2F3: E2F3; E2F transcription factor 3
- WEE1: WEE1; WEE1+ homolog (S. pombe) [EC:2.7.1.112]
- CCND3: CCND3; cyclin D3
- RBL1: RBL1; retinoblastoma-like 1 (p107)
- CDK4: CDK4; cyclin-dependent kinase 4 [EC:2.7.1.-]
- CDC25C: CDC25C; cell division cycle 25C [EC:3.1.3.48]
- CDC25A: CDC25A; cell division cycle 25A [EC:3.1.3.48]
- ATM: ATM; ataxia telangiectasia mutated (includes complementation groups A C and D) [EC:2.7.1.37]
- ABL1: ABL1; v-abl Abelson murine leukemia viral oncogene homolog 1 [EC:2.7.1.112
- SKP2: SKP2; S-phase kinase-associated protein 2 (p45
- CDC6: CDC6; CDC6 cell division cycle 6 homolog (S. cerevisiae
- CCNA1: CCNA1; cyclin A1
- SMAD4: MADH4; MAD mothers against decapentaplegic homolog 4 (Drosophila)
- CCNB1: CCNB1; cyclin B1
- E2F1: E2F1; E2F transcription factor 1
- ATR: ATR; ataxia telangiectasia and Rad3 related
- E2F4: E2F4; E2F transcription factor 4 p107/p130-binding
- HDAC3: HDAC3; histone deacetylase 3
- CHEK1: CHEK1; CHK1 checkpoint homolog (S. pombe) [EC:2.7.1.-]
- HDAC2: HDAC2; histone deacetylase 2
- BUB1: BUB1; BUB1 budding uninhibited by benzimidazoles 1 homolog (yeast) [EC:2.7.1.-]
- PKMYT1: PKMYT1; membrane-associated tyrosine- and threonine-specific cdc2-inhibitory kinas
- MAD2L2: MAD2L2; MAD2 mitotic arrest deficient-like 2 (yeast)
- E2F2: E2F2; E2F transcription factor 2
- CDK1: CDC2; cell division cycle 2 G1 to S and G2 to M [EC:2.7.1.-
- PLK1: PLK; polo-like kinase (Drosophila) [EC:2.7.1.-]
- DBF4: ASK; activator of S phase kinas
- GSK3B: GSK3B; glycogen synthase kinase 3 beta [EC:2.7.1.37]
- CDC7L1: CDC7L1; CDC7 cell division cycle 7-like 1 (S. cerevisiae) [EC:2.7.1.-]
- CDC14B: CDC14B; CDC14 cell division cycle 14 homolog B (S. cerevisiae
- E2F6: E2F6; E2F transcription factor 6
- PCNA: PCNA; proliferating cell nuclear antigen
- E2F5: E2F5; E2F transcription factor 5 p130-binding
References:
- Canman CE et al. (1998) Activation of the ATM kinase by ionizing radiation and phosphorylation of p53. Science. PMID 9733515